Proposed biosynthetic pathway for ATM
Characterization of the aurantimycin biosynthetic gene cluster and enhancing its production by manipulating two pathway-specific activators in Streptomyces aurantiacus JA 4570. Houyuan Zhao, et al. Microb Cell Fact. 2016;15:160. PMC5031334, F6

Proposed biosynthetic pathway for ATM. a The proposed model for ATM scaffold assembly line driven by the hybrid PKS/NRPS system. KS ketosynthase, AT acyltransferase, ACP acyl carrier protein, DH dehydratase, KR ketoreductase, ER enoylreductase, A adenylation domain, PCP peptidyl carrier protein, C condensation domain, MT methyltransferase domain, E epimerase domain, TE thioesterase domain. b The proposed pathway for the biosynthesis of 2-(2-methylpropyl)malonyl-ACP; c The proposed pathway for the biosynthesis of the nonproteinogenic amino acids building blocks

Candidate Homo sapiens genes, from OCR of the figure and alias matching: ACE, PC, ACR, ART1, ARTN
